PARK2: pathway-derived functional interactions
Reactome functional interaction network. Organism: Homo sapiens.

PARK2 is functionally linked, without direction, to [same complex, shared input] DKFZP586L2318, GPR37, UBE2E2, UBE2G1, UBE2L6.